Caption: The proposed model of the stimulatory influence of MELK on EC progression via the E2F1–MELK–mTORC1/2 pathway.
Paper: MELK promotes Endometrial carcinoma progression via activating mTOR signaling pathway. Qinyang Xu, et al. EBioMedicine. 2020 Jan;51:102609. PMC7000338, Fig. 7
Pathway figure: Proposed model of the stimulatory influence of MELK on EC progression via the E2F1–MELK–mTORC1/2 pathway
